Diagram of the glycolytic pathway
Tumour hypoxia induces a metabolic shift causing acidosis: a common feature in cancer. Johanna Chiche, et al. J Cell Mol Med. 2010 Apr;14(4):771-794. PMC3823111, F4

Diagram of the glycolytic pathway. Glycolysis produces two ATP molecules from one glucose molecule consumed. The expression of many of the genes coding for enzymes of the pathway are HIF-1-induced (and oncogenes-induced); including HK1/2, phosphoglucose isomerase, PFK, aldolase, PGK1, phosphoglycerate mutase, enolase, pyruvate kinase (M2-PK) and the lactate dehydrogenase-a (LDH-A). NAD+ recycling is of capital importance for ATP generation. Glyceraldehydes-3-phosphate dehydrogenase (GAPDH).

Automatic matches of the figure's words to Homo sapiens gene names (unchecked): RASA1, LDHA, PGK1, HK2, GAPDH, HK1, PAEP, VCAN
